Air Pollutants (part 16 of 49)
Mus musculus, Comparative Toxicogenomics Database, MeSH D000393

- [Air Pollutants results in increased abundance of Ozone] which results in decreased expression of FREM2 mRNA (PMID 27106289)
- [Air Pollutants results in increased abundance of [Ozone co-treated with Soot]] which results in increased expression of FRK mRNA (PMID 34911549)
- [Air Pollutants results in increased abundance of Ozone] which results in increased expression of FRK mRNA (PMID 34911549)
- [Air Pollutants results in increased abundance of Ozone] which results in decreased expression of FRMD3 mRNA (PMID 27106289)
- [Air Pollutants results in increased abundance of [Ozone co-treated with Soot]] which results in decreased expression of FRMD6 mRNA (PMID 34911549)
- [Air Pollutants results in increased abundance of Ozone] which results in decreased expression of FRMD6 mRNA (PMID 34911549)
- [Air Pollutants results in increased abundance of Ozone] which results in increased expression of FRMD6 mRNA (PMID 27106289)
- [Air Pollutants results in increased abundance of Particulate Matter] which results in increased expression of FRMD6 mRNA (PMID 29883952)
- [Air Pollutants results in increased abundance of Ozone] which results in decreased expression of FRMPD1 mRNA (PMID 27106289)
- [Air Pollutants results in increased abundance of Particulate Matter] which results in decreased expression of FRS3OS mRNA (PMID 32579111)
- [Air Pollutants results in increased abundance of [Ozone co-treated with Soot]] which results in decreased expression of FRYL mRNA (PMID 34911549)
- [Air Pollutants results in increased abundance of Particulate Matter] which results in increased expression of FSCN1 mRNA (PMID 32579111)
- [Air Pollutants results in increased abundance of Ozone] which results in decreased expression of FSD2 mRNA (PMID 34911549)
- [Air Pollutants results in increased abundance of Ozone] which results in decreased expression of FSHB mRNA (PMID 27106289)
- [Air Pollutants results in increased abundance of Ozone] which results in decreased expression of FSHR mRNA (PMID 27106289)
- [Air Pollutants results in increased abundance of Ozone] which results in increased expression of FST mRNA (PMID 27106289)
- [Air Pollutants results in increased abundance of Particulate Matter] which results in decreased expression of FST mRNA (PMID 29883952, 32780721)
- [Air Pollutants results in increased abundance of Particulate Matter] which results in increased expression of FSTL4 mRNA (PMID 29883952, 32579111)
- [Air Pollutants results in increased abundance of Particulate Matter] which results in decreased expression of FTH1 protein (PMID 35608139)
- [Air Pollutants results in increased abundance of Particulate Matter] which results in increased expression of FTH1 mRNA (PMID 32579111)
- ferrostatin-1 inhibits the reaction [[Air Pollutants results in increased abundance of Particulate Matter] which results in decreased expression of FTH1 protein] (PMID 35608139)
- [Air Pollutants results in increased abundance of Particulate Matter] which results in increased expression of FTL1 protein (PMID 35608139)
- ferrostatin-1 inhibits the reaction [[Air Pollutants results in increased abundance of Particulate Matter] which results in increased expression of FTL1 protein] (PMID 35608139)
- [Air Pollutants results in increased abundance of Ozone] which results in decreased expression of FTO mRNA (PMID 27106289)
- [Air Pollutants results in increased abundance of [Ozone co-treated with Soot]] which results in increased expression of FUCA2 mRNA (PMID 34911549)
- [Air Pollutants results in increased abundance of Ozone] which results in increased expression of FUCA2 mRNA (PMID 34911549)
- [Air Pollutants results in increased abundance of Particulate Matter] which results in increased expression of FUNDC1 mRNA (PMID 32579111)
- [Air Pollutants results in increased abundance of [Ozone co-treated with Soot]] which results in increased expression of FUOM mRNA (PMID 34911549)
- [Air Pollutants results in increased abundance of Particulate Matter] which results in increased expression of FURIN mRNA (PMID 32579111)
- [Air Pollutants results in increased abundance of [Ozone co-treated with Soot]] which results in increased expression of FUT2 mRNA (PMID 34911549)
- [Air Pollutants results in increased abundance of Ozone] which results in increased expression of FUT4 mRNA (PMID 34911549)
- [Air Pollutants results in increased abundance of Particulate Matter] which results in decreased expression of FUT7 mRNA (PMID 32579111)
- [Air Pollutants results in increased abundance of [Ozone co-treated with Soot]] which results in increased expression of FXN mRNA (PMID 34911549)
- [Air Pollutants results in increased abundance of Particulate Matter] which results in increased expression of FXN mRNA (PMID 32579111)
- [Air Pollutants results in increased abundance of Ozone] which results in decreased expression of FXYD1 mRNA (PMID 34911549)
- [Air Pollutants results in increased abundance of [Ozone co-treated with Soot]] which results in increased expression of FXYD3 mRNA (PMID 34911549)
- [Air Pollutants results in increased abundance of Particulate Matter] which results in decreased expression of FXYD7 mRNA (PMID 29883952)
- [Air Pollutants results in increased abundance of [Ozone co-treated with Soot]] which results in decreased expression of FYB1 mRNA (PMID 34911549)
- [Air Pollutants results in increased abundance of Soot] which results in increased expression of FYCO1 mRNA (PMID 34911549)
- [Air Pollutants results in increased abundance of [Ozone co-treated with Soot]] which results in decreased expression of FYN mRNA (PMID 34911549)
- [Air Pollutants results in increased abundance of Ozone] which results in decreased expression of FYN mRNA (PMID 34911549)
- [Air Pollutants results in increased abundance of Particulate Matter] which results in increased expression of FYTTD1 mRNA (PMID 32579111)
- [Air Pollutants results in increased abundance of [Ozone co-treated with Soot]] which results in decreased expression of FZD4 mRNA (PMID 34911549)
- [Air Pollutants results in increased abundance of Ozone] which results in decreased expression of FZD4 mRNA (PMID 34911549)
- [Air Pollutants results in increased abundance of Particulate Matter] which results in decreased expression of FZD8 mRNA (PMID 29883952)
- [Air Pollutants results in increased abundance of [Ozone co-treated with Soot]] which results in decreased expression of G0S2 mRNA (PMID 34911549)
- [Air Pollutants results in increased abundance of Ozone] which results in decreased expression of G0S2 mRNA (PMID 34911549)
- [Air Pollutants results in increased abundance of [Ozone co-treated with Soot]] which results in increased expression of G2E3 mRNA (PMID 34911549)
- [Air Pollutants results in increased abundance of Ozone] which results in increased expression of G2E3 mRNA (PMID 34911549)
- [Air Pollutants results in increased abundance of Particulate Matter] which affects the expression of G3BP2 mRNA (PMID 29883952)
- [Air Pollutants results in increased abundance of Soot] which results in increased expression of G6PDX mRNA (PMID 34911549)
- [Air Pollutants results in increased abundance of Ozone] which results in decreased expression of GAB3 mRNA (PMID 34911549)
- [Air Pollutants results in increased abundance of [Ozone co-treated with Soot]] which results in decreased expression of GABARAPL1 mRNA (PMID 34911549)
- [Air Pollutants results in increased abundance of Particulate Matter] which results in increased expression of GABARAPL2 mRNA (PMID 32579111)
- [Air Pollutants results in increased abundance of [Ozone co-treated with Soot]] which results in decreased expression of GABBR1 mRNA (PMID 34911549)
- [Air Pollutants results in increased abundance of Particulate Matter] which results in increased expression of GABBR2 mRNA (PMID 32579111)
- [Air Pollutants results in increased abundance of Ozone] which results in decreased expression of GABRA3 mRNA (PMID 34911549)
- [Air Pollutants results in increased abundance of Ozone] which results in increased expression of GABRA3 mRNA (PMID 27106289)
- [Air Pollutants results in increased abundance of [Ozone co-treated with Soot]] which results in decreased expression of GABRE mRNA (PMID 34911549)
- [Air Pollutants results in increased abundance of Particulate Matter] which results in increased expression of GABRG1 mRNA (PMID 32579111)
- [Air Pollutants results in increased abundance of [Ozone co-treated with Soot]] which results in increased expression of GABRP mRNA (PMID 34911549)
- [Air Pollutants results in increased abundance of Ozone] which results in increased expression of GABRP mRNA (PMID 34911549)
- [Air Pollutants results in increased abundance of Particulate Matter] which results in increased expression of GADD45A mRNA (PMID 36008994)
- [Air Pollutants results in increased abundance of Particulate Matter] which results in increased expression of GADD45B mRNA (PMID 36008994)
- [Air Pollutants results in increased abundance of [Ozone co-treated with Soot]] which results in increased expression of GADD45G mRNA (PMID 34911549)
- [Air Pollutants results in increased abundance of Ozone] which results in increased expression of GADD45G mRNA (PMID 34911549)
- [Air Pollutants results in increased abundance of Particulate Matter] which results in decreased expression of GADD45G mRNA (PMID 32780721)
- [Air Pollutants results in increased abundance of Particulate Matter] which results in increased expression of GADD45G mRNA (PMID 34356074)
- [Air Pollutants results in increased abundance of Particulate Matter] which results in increased expression of GAK mRNA (PMID 32579111)
- [Air Pollutants results in increased abundance of Particulate Matter] which results in increased expression of GAL3ST3 mRNA (PMID 32579111)
- [Air Pollutants results in increased abundance of [Ozone co-treated with Soot]] which results in increased expression of GALC mRNA (PMID 34911549)
- [Air Pollutants results in increased abundance of Ozone] which results in increased expression of GALC mRNA (PMID 34911549)
- [Air Pollutants results in increased abundance of [Ozone co-treated with Soot]] which results in increased expression of GALE mRNA (PMID 34911549)
- [Air Pollutants results in increased abundance of Ozone] which results in increased expression of GALE mRNA (PMID 34911549)
- [Air Pollutants results in increased abundance of Particulate Matter] which results in decreased expression of GALE mRNA (PMID 32780721)
- [Air Pollutants results in increased abundance of [Ozone co-treated with Soot]] which results in increased expression of GALNS mRNA (PMID 34911549)
- [Air Pollutants results in increased abundance of Ozone] which results in increased expression of GALNS mRNA (PMID 34911549)
- [Air Pollutants results in increased abundance of Particulate Matter] which results in increased expression of GALNS mRNA (PMID 29883952)
- [Air Pollutants results in increased abundance of [Ozone co-treated with Soot]] which results in decreased expression of GALNT10 mRNA (PMID 34911549)
- [Air Pollutants results in increased abundance of [Ozone co-treated with Soot]] which results in increased expression of GALNT12 mRNA (PMID 34911549)
- [Air Pollutants results in increased abundance of [Ozone co-treated with Soot]] which results in decreased expression of GALNT13 mRNA (PMID 34911549)
- [Air Pollutants results in increased abundance of Ozone] which results in decreased expression of GALNT13 mRNA (PMID 27106289)
- [Air Pollutants results in increased abundance of Ozone] which results in increased expression of GALNT14 mRNA (PMID 27106289)
- [Air Pollutants results in increased abundance of [Ozone co-treated with Soot]] which results in decreased expression of GALNT15 mRNA (PMID 34911549)
- [Air Pollutants results in increased abundance of Ozone] which results in decreased expression of GALNT15 mRNA (PMID 34911549)
- [Air Pollutants results in increased abundance of Particulate Matter] which results in decreased expression of GALNT15 mRNA (PMID 34416640)
- [Air Pollutants results in increased abundance of [Ozone co-treated with Soot]] which results in decreased expression of GALNT18 mRNA (PMID 34911549)
- [Air Pollutants results in increased abundance of Particulate Matter] which results in increased expression of GALNT2 mRNA (PMID 32579111)
- [Air Pollutants results in increased abundance of [Ozone co-treated with Soot]] which results in increased expression of GALNT3 mRNA (PMID 34911549)
- [Air Pollutants results in increased abundance of Ozone] which results in increased expression of GALNT3 mRNA (PMID 34911549)
- [Air Pollutants results in increased abundance of Particulate Matter] which results in increased expression of GALNT3 mRNA (PMID 36008994)
- [Air Pollutants results in increased abundance of Ozone] which results in decreased expression of GALR2 mRNA (PMID 27106289)
- [Air Pollutants results in increased abundance of Particulate Matter] which results in decreased expression of GAMT mRNA (PMID 36008994)
- [Air Pollutants results in increased abundance of Particulate Matter] which results in increased expression of GAN mRNA (PMID 32579111)
- [Air Pollutants results in increased abundance of Ozone] which results in decreased expression of GAP43 mRNA (PMID 34911549)
- [Air Pollutants results in increased abundance of [Ozone co-treated with Soot]] which results in increased expression of GAPDH mRNA (PMID 34911549)
- [Air Pollutants results in increased abundance of Ozone] which results in increased expression of GAPDH mRNA (PMID 34911549)
- [Air Pollutants results in increased abundance of Particulate Matter] which results in increased expression of GAPVD1 mRNA (PMID 32579111)
- [Air Pollutants results in increased abundance of [Ozone co-treated with Soot]] which results in decreased expression of GARIN1A mRNA (PMID 34911549)
- [Air Pollutants results in increased abundance of Ozone] which results in decreased expression of GARIN1A mRNA (PMID 34911549)
- [Air Pollutants results in increased abundance of Particulate Matter] which results in decreased expression of GARIN1A mRNA (PMID 32579111)
- [Air Pollutants results in increased abundance of [Ozone co-treated with Soot]] which results in decreased expression of GARRE1 mRNA (PMID 34911549)
- [Air Pollutants results in increased abundance of Particulate Matter] which results in increased expression of GART mRNA (PMID 34356074)
- [Air Pollutants results in increased abundance of Ozone] which results in decreased expression of GAS1 mRNA (PMID 27106289)
- [Air Pollutants results in increased abundance of Particulate Matter] which results in decreased expression of GAS1 mRNA (PMID 29883952)
- [Air Pollutants results in increased abundance of [Ozone co-treated with Soot]] which results in increased expression of GAS2L3 mRNA (PMID 34911549)
- [Air Pollutants results in increased abundance of Ozone] which results in increased expression of GAS2L3 mRNA (PMID 27106289, 34911549)
- [Air Pollutants results in increased abundance of [Ozone co-treated with Soot]] which results in decreased expression of GAS6 mRNA (PMID 34911549)
- [Air Pollutants results in increased abundance of Ozone] which results in decreased expression of GAS6 mRNA (PMID 34911549)
- [Air Pollutants results in increased abundance of [Ozone co-treated with Soot]] which results in decreased expression of GASK1B mRNA (PMID 34911549)
- [Air Pollutants results in increased abundance of [Ozone co-treated with Soot]] which results in decreased expression of GATA2 mRNA (PMID 34911549)
- [Air Pollutants results in increased abundance of Ozone] which results in decreased expression of GATA2 mRNA (PMID 34911549)
- [Air Pollutants results in increased abundance of Ozone] which results in decreased expression of GATA3 mRNA (PMID 27106289, 34911549)
- [Air Pollutants results in increased abundance of Ozone] which results in increased expression of GATA4 mRNA (PMID 27106289)
- [Air Pollutants results in increased abundance of [Ozone co-treated with Soot]] which results in increased expression of GATB mRNA (PMID 34911549)
- [Air Pollutants results in increased abundance of Particulate Matter] which results in increased expression of GATM mRNA (PMID 32579111)
- [Air Pollutants results in increased abundance of Ozone] which results in increased expression of GBA1 mRNA (PMID 34911549)
- [Air Pollutants results in increased abundance of Particulate Matter] which results in increased expression of GBF1 mRNA (PMID 32579111)
- [Air Pollutants results in increased abundance of [Ozone co-treated with Soot]] which results in decreased expression of GBP2 mRNA (PMID 34911549)
- [Air Pollutants results in increased abundance of Particulate Matter] which results in increased expression of GBP2 mRNA (PMID 36008994)
- [Air Pollutants results in increased abundance of [Ozone co-treated with Soot]] which results in decreased expression of GBP2B mRNA (PMID 34911549)
- [Air Pollutants results in increased abundance of Particulate Matter] which results in increased expression of GBP2B mRNA (PMID 36008994)
- [Air Pollutants results in increased abundance of [Ozone co-treated with Soot]] which results in decreased expression of GBP3 mRNA (PMID 34911549)
- [Air Pollutants results in increased abundance of Ozone] which results in decreased expression of GBP3 mRNA (PMID 27106289)
- [Air Pollutants results in increased abundance of Particulate Matter] which results in increased expression of GBP3 mRNA (PMID 36008994)
- [Air Pollutants results in increased abundance of Particulate Matter] which results in increased expression of GBP5 mRNA (PMID 36008994)
- [Air Pollutants results in increased abundance of [Ozone co-treated with Soot]] which results in decreased expression of GBP6 mRNA (PMID 34911549)
- [Air Pollutants results in increased abundance of Ozone] which results in decreased expression of GBP6 mRNA (PMID 34911549)
- [Air Pollutants results in increased abundance of [Ozone co-treated with Soot]] which results in decreased expression of GBP7 mRNA (PMID 34911549)
- [Air Pollutants results in increased abundance of Ozone] which results in decreased expression of GBP7 mRNA (PMID 34911549)
- [Air Pollutants results in increased abundance of Particulate Matter] which results in increased expression of GBP7 mRNA (PMID 36008994)
- [Air Pollutants results in increased abundance of Ozone] which results in decreased expression of GBP8 mRNA (PMID 27106289)
- [Air Pollutants results in increased abundance of [Ozone co-treated with Soot]] which results in decreased expression of GBP9 mRNA (PMID 34911549)
- [Air Pollutants results in increased abundance of Ozone] which results in decreased expression of GBP9 mRNA (PMID 27106289)
- [Air Pollutants results in increased abundance of Particulate Matter] which results in decreased expression of GCAT mRNA (PMID 29883952)
- [Air Pollutants results in increased abundance of Particulate Matter] which results in increased expression of GCH1 mRNA (PMID 36008994)
- [Air Pollutants results in increased abundance of Particulate Matter] which results in increased expression of GCK mRNA (PMID 32780721)
- [Air Pollutants results in increased abundance of [Ozone co-treated with Soot]] which results in increased expression of GCLC mRNA (PMID 34911549)
- [Air Pollutants results in increased abundance of Particulate Matter] which results in decreased expression of GCLC mRNA (PMID 29883952)
- [Air Pollutants results in increased abundance of Particulate Matter] which results in increased expression of GCLM mRNA (PMID 36008994)
- GCLM gene mutant form promotes the reaction [Air Pollutants results in increased expression of IL3 protein] (PMID 27865893)
- GCLM gene mutant form promotes the reaction [Air Pollutants results in increased expression of IL6 protein] (PMID 27865893)
- [Air Pollutants results in increased abundance of Particulate Matter] which results in increased expression of GCN1 mRNA (PMID 32579111)
- [Air Pollutants results in increased abundance of [Ozone co-treated with Soot]] which results in increased expression of GCNT4 mRNA (PMID 34911549)
- [Air Pollutants results in increased abundance of Ozone] which results in increased expression of GCNT4 mRNA (PMID 34911549)
- [Air Pollutants results in increased abundance of Particulate Matter] which results in increased expression of GCSH mRNA (PMID 32579111)
- [Air Pollutants results in increased abundance of Ozone] which results in increased expression of GDA mRNA (PMID 34911549)
- [Air Pollutants results in increased abundance of Soot] which results in increased expression of GDA mRNA (PMID 34911549)
- [Air Pollutants results in increased abundance of Ozone] which results in decreased expression of GDAP10 mRNA (PMID 27106289)
- [Air Pollutants results in increased abundance of Ozone] which results in decreased expression of GDAP5 mRNA (PMID 27106289)
- [Air Pollutants results in increased abundance of [Ozone co-treated with Soot]] which results in increased expression of GDF15 mRNA (PMID 34911549)
- [Air Pollutants results in increased abundance of Soot] which results in decreased expression of GDNF mRNA (PMID 34911549)
- [Air Pollutants results in increased abundance of [Ozone co-treated with Soot]] which affects the expression of GDPD2 mRNA (PMID 34911549)
- [Air Pollutants results in increased abundance of Ozone] which affects the expression of GDPD2 mRNA (PMID 34911549)
- [Air Pollutants results in increased abundance of Particulate Matter] which results in increased expression of GDPD5 mRNA (PMID 32579111)
- [Air Pollutants results in increased abundance of [Ozone co-treated with Soot]] which results in decreased expression of GEM mRNA (PMID 34911549)
- [Air Pollutants results in increased abundance of Particulate Matter] which results in decreased expression of GEM mRNA (PMID 29883952)
- [Air Pollutants results in increased abundance of [Ozone co-treated with Soot]] which results in increased expression of GEMIN6 mRNA (PMID 34911549)
- [Air Pollutants results in increased abundance of Ozone] which results in increased expression of GEMIN6 mRNA (PMID 34911549)
- [Air Pollutants results in increased abundance of [Ozone co-treated with Soot]] which results in increased expression of GEN1 mRNA (PMID 34911549)
- [Air Pollutants results in increased abundance of Ozone] which results in increased expression of GEN1 mRNA (PMID 27106289, 34911549)
- [Air Pollutants results in increased abundance of Particulate Matter] which results in decreased expression of GEN1 mRNA (PMID 36008994)
- [Air Pollutants results in increased abundance of Soot] which results in decreased expression of GEN1 mRNA (PMID 34911549)
- [Air Pollutants results in increased abundance of Ozone] which results in increased expression of GFAP mRNA (PMID 27106289)
- [Air Pollutants results in increased abundance of [Ozone co-treated with Soot]] which results in decreased expression of GFOD1 mRNA (PMID 34911549)
- [Air Pollutants results in increased abundance of Ozone] which results in decreased expression of GFPT2 mRNA (PMID 34911549)
- [Air Pollutants results in increased abundance of Ozone] which results in decreased expression of GFRA4 mRNA (PMID 34911549)
- [Air Pollutants results in increased abundance of [Ozone co-treated with Soot]] which results in increased expression of GFUS mRNA (PMID 34911549)
- [Air Pollutants results in increased abundance of Particulate Matter] which results in decreased expression of GGA2 mRNA (PMID 29883952)
- [Air Pollutants results in increased abundance of Particulate Matter] which results in increased expression of GGH mRNA (PMID 32579111)
- [Air Pollutants results in increased abundance of Particulate Matter] which results in decreased expression of GGN mRNA (PMID 32579111)
- [Air Pollutants results in increased abundance of [Ozone co-treated with Soot]] which results in decreased expression of GGPS1 mRNA (PMID 34911549)
- [Air Pollutants results in increased abundance of Ozone] which results in decreased expression of GGT5 mRNA (PMID 34911549)
- [Air Pollutants results in increased abundance of [Ozone co-treated with Soot]] which results in decreased expression of GGTA1 mRNA (PMID 34911549)
- [Air Pollutants results in increased abundance of [Ozone co-treated with Soot]] which results in decreased expression of GHR mRNA (PMID 34911549)
- [Air Pollutants results in increased abundance of Ozone] which results in decreased expression of GHR mRNA (PMID 27106289)
- [Air Pollutants results in increased abundance of [Ozone co-treated with Soot]] which results in increased expression of GHRL mRNA (PMID 34911549)
- [Air Pollutants results in increased abundance of Particulate Matter] which results in decreased expression of GHRL mRNA (PMID 32579111)
- [Air Pollutants results in increased abundance of [Ozone co-treated with Soot]] which results in decreased expression of GID4 mRNA (PMID 34911549)
- [Air Pollutants results in increased abundance of [Ozone co-treated with Soot]] which results in decreased expression of GIGYF1 mRNA (PMID 34911549)
- [Air Pollutants results in increased abundance of Ozone] which results in decreased expression of GIGYF1 mRNA (PMID 34911549)
- [Air Pollutants results in increased abundance of Particulate Matter] which results in increased expression of GIGYF1 mRNA (PMID 32579111)
- [Air Pollutants results in increased abundance of Particulate Matter] which results in increased expression of GIGYF2 mRNA (PMID 32579111)
- [Air Pollutants results in increased abundance of [Ozone co-treated with Soot]] which results in decreased expression of GIMAP1 mRNA (PMID 34911549)
- [Air Pollutants results in increased abundance of Ozone] which results in decreased expression of GIMAP1 mRNA (PMID 34911549)
- [Air Pollutants results in increased abundance of [Ozone co-treated with Soot]] which results in decreased expression of GIMAP3 mRNA (PMID 34911549)
- [Air Pollutants results in increased abundance of Ozone] which results in decreased expression of GIMAP3 mRNA (PMID 34911549)
- [Air Pollutants results in increased abundance of [Ozone co-treated with Soot]] which results in decreased expression of GIMAP4 mRNA (PMID 34911549)
- [Air Pollutants results in increased abundance of [Ozone co-treated with Soot]] which results in decreased expression of GIMAP5 mRNA (PMID 34911549)
- [Air Pollutants results in increased abundance of Ozone] which results in decreased expression of GIMAP5 mRNA (PMID 34911549)
- [Air Pollutants results in increased abundance of Particulate Matter] which results in decreased expression of GIMAP5 mRNA (PMID 29883952)
- [Air Pollutants results in increased abundance of [Ozone co-treated with Soot]] which results in decreased expression of GIMAP6 mRNA (PMID 34911549)
- [Air Pollutants results in increased abundance of Ozone] which results in decreased expression of GIMAP6 mRNA (PMID 34911549)
- [Air Pollutants results in increased abundance of [Ozone co-treated with Soot]] which results in decreased expression of GIMAP8 mRNA (PMID 34911549)
- [Air Pollutants results in increased abundance of Ozone] which results in decreased expression of GIMAP8 mRNA (PMID 34911549)
- [Air Pollutants results in increased abundance of [Ozone co-treated with Soot]] which results in decreased expression of GIMAP9 mRNA (PMID 34911549)
- [Air Pollutants results in increased abundance of [Ozone co-treated with Soot]] which results in increased expression of GINS1 mRNA (PMID 34911549)
- [Air Pollutants results in increased abundance of Ozone] which results in increased expression of GINS1 mRNA (PMID 27106289, 34911549)
- [Air Pollutants results in increased abundance of Particulate Matter] which results in decreased expression of GINS1 mRNA (PMID 36008994)
- [Air Pollutants results in increased abundance of [Ozone co-treated with Soot]] which results in increased expression of GINS2 mRNA (PMID 34911549)
- [Air Pollutants results in increased abundance of Ozone] which results in increased expression of GINS2 mRNA (PMID 27106289, 34911549)
- [Air Pollutants results in increased abundance of Particulate Matter] which results in increased expression of GINS2 mRNA (PMID 34356074)
- [Air Pollutants results in increased abundance of [Ozone co-treated with Soot]] which results in increased expression of GINS3 mRNA (PMID 34911549)
- [Air Pollutants results in increased abundance of Ozone] which results in increased expression of GINS3 mRNA (PMID 34911549)
- [Air Pollutants results in increased abundance of Particulate Matter] which results in decreased expression of GINS3 mRNA (PMID 36008994)
- [Air Pollutants results in increased abundance of [Ozone co-treated with Soot]] which results in decreased expression of GIPC3 mRNA (PMID 34911549)
- [Air Pollutants results in increased abundance of Particulate Matter] which results in decreased expression of GIPC3 mRNA (PMID 29883952)
- [Air Pollutants results in increased abundance of Particulate Matter] which results in increased expression of GIT1 mRNA (PMID 32579111)
- [Air Pollutants results in increased abundance of [Ozone co-treated with Soot]] which results in decreased expression of GIT2 mRNA (PMID 34911549)
- [Air Pollutants results in increased abundance of [Ozone co-treated with Soot]] which results in increased expression of GJA1 mRNA (PMID 34911549)
- [Air Pollutants results in increased abundance of Ozone] which results in increased expression of GJA1 mRNA (PMID 34911549)
- [Air Pollutants results in increased abundance of Particulate Matter] which results in decreased expression of GJA1 mRNA (PMID 20932730, 32780721)
- [Air Pollutants results in increased abundance of [Ozone co-treated with Soot]] which results in increased expression of GJB3 mRNA (PMID 34911549)
